Left side:
- L-dopa [L-dopa zwitterion]: CHEBI:57504; formula C9H11NO4, charge 0; SMILES [NH3+][C@@H](Cc1ccc(O)c(O)c1)C(=O)[O-]
- S-adenosyl-L-methionine [S-adenosyl-L-methionine zwitterion]: CHEBI:59789; formula C15H23N6O5S, charge 1; SMILES C[S+](CC[C@H]([NH3+])C(=O)[O-])C[C@H]1O[C@@H](n2cnc3c(N)ncnc32)[C@H](O)[C@@H]1O
Right side:
- 3-O-methyl-L-dopa [3-O-methyldopa zwitterion]: CHEBI:133668; formula C10H13NO4, charge 0; SMILES COc1cc(C[C@H]([NH3+])C(=O)[O-])ccc1O
- S-adenosyl-L-homocysteine [S-adenosyl-L-homocysteine zwitterion]: CHEBI:57856; formula C14H20N6O5S, charge 0; SMILES Nc1ncnc2c1ncn2[C@@H]1O[C@H](CSCC[C@H]([NH3+])C(=O)[O-])[C@@H](O)[C@H]1O
- H(+) [hydron]: CHEBI:15378; formula H, charge 1; SMILES [H+]
Reaction SMILES (left to right): [NH3+][C@@H](CC1=CC=C(O)C(O)=C1)C(=O)[O-].C[S+](CC[C@H]([NH3+])C(=O)[O-])C[C@H]1O[C@@H](N2C=NC3=C2N=CN=C3N)[C@H](O)[C@@H]1O>>COC1=CC(C[C@H]([NH3+])C(=O)[O-])=CC=C1O.NC1=NC=NC2=C1N=CN2[C@@H]1O[C@H](CSCC[C@H]([NH3+])C(=O)[O-])[C@@H](O)[C@H]1O.[H+]
Status: approved, chemically balanced.

Literature: PMID:7703232

These participants make up RHEA:72259: L-dopa + S-adenosyl-L-methionine = 3-O-methyl-L-dopa + S-adenosyl-L-homocysteine + H(+)
Gene Ontology function: GO:0016206 catechol O-methyltransferase activity
Cross-references: MetaCyc RXN-10870
Specific form of: a catechol + S-adenosyl-L-methionine = a guaiacol + S-adenosyl-L-homocysteine + H(+) (RHEA:17877)
